Reaction: guanosine (MNXM1103400) + O2 (MNXM735438) + H2O (WATER) = H2O2 (MNXM732620) + 8-Hydroxyguanosine (MNXM735335)
Mass and charge balanced.
Compounds:
- guanosine (MNXM1103400; chebi:16750), C10H13N5O5, charge 0, SMILES NC1=NC2=C(N=CN2[C@@H]2O[C@H](CO)[C@@H](O)[C@H]2O)C(=O)N1
- O2 (MNXM735438; chebi:15379), O2, charge 0, SMILES O=O
- H2O (WATER; mnx:WATER), H2O, charge 0, SMILES [H]O[H]
- H2O2 (MNXM732620; chebi:16240), H2O2, charge 0, SMILES [H]OO[H]
- 8-Hydroxyguanosine (MNXM735335; sabiorkM:27165), C10H13N5O6, charge 0, SMILES N=C1N=C(O)C2=C(N1)N(C1OC(CO)C(O)C1O)C(O)=N2

The same reaction in each source database:
- SABIO-RK: H2O + O2 + Guanosine = H2O2 + 8-Hydroxyguanosine

Names: xanthine oxidase
EC numbers: 1.17.3.2 (xanthine oxidase)
Source identifiers: SABIO-RK 11901
MetaNetX MNXR130898
